MNXR111872: R08320

Reaction: 2,3-Dihydroxycarbamazepine (MNXM5437) = 2-Hydroxycarbamazepine (MNXM5471)
Not balanced or not checked.
Compounds:
- 2,3-Dihydroxycarbamazepine (MNXM5437; chebi:80598), C15H12N2O3, charge 0, SMILES NC(=O)N1C2=C(C=CC=C2)C=CC2=C1C=C(O)C(O)=C2
- 2-Hydroxycarbamazepine (MNXM5471; chebi:80596), C15H12N2O2, charge 0, SMILES NC(=O)N1C2=C(C=CC=C2)C=CC2=C1C=CC(O)=C2

The same reaction in each source database:
- KEGG R08320: 2-Hydroxycarbamazepine <=> 2,3-Dihydroxycarbamazepine
- ModelSEED rxn11848 (R08320): 2-Hydroxycarbamazepine = 2,3-Dihydroxycarbamazepine
